MNXR143043: Two disacharide linked murein units, pentapeptide corsslinked tripeptide (A2pm->A2pm) (middle of chain) exchange

Reaction: Two disacharide linked murein units, pentapeptide corsslinked tripeptide (A2pm->A2pm) (middle of chain) (MNXM5970) [side 1] = Two disacharide linked murein units, pentapeptide corsslinked tripeptide (A2pm->A2pm) (middle of chain) (MNXM5970) [side 2]
Mass and charge balanced. Transport between compartments.
Compounds:
- Two disacharide linked murein units, pentapeptide corsslinked tripeptide (A2pm->A2pm) (middle of chain) (MNXM5970; biggM:murein5px3p), C74H112N14O39, charge -4, SMILES CC(=O)NC1=COC(CO)C2OC3OC(CO)C(OC4OC(CO)C(OC5OC(CO)C(O)C(O)C5NC(C)=O)C(OC(C)C(=O)NC(C)C(=O)NC(CCC(=O)[O-])C(=O)NC(CCCC([NH3+])C(=O)[O-])C(=O)NC(C(=O)[O-])CCCC(C(=O)NC(C)C(=O)NC(C)C(=O)[O-])NC(=O)C(CCC(=O)[O-])NC(=O)C(C)NC(=O)C(C)OC12)C4NC(C)=O)C(O)C3NC(C)=O

The same reaction in each source database:
- BiGG EX_murein5px3p_e (Two disacharide linked murein units, pentapeptide corsslinked tripeptide (A2pm->A2pm) (middle of chain) exchange): Two disacharide linked murein units, pentapeptide corsslinked tripeptide (A2pm->A2pm) (middle of chain) [model boundary] = Two disacharide linked murein units, pentapeptide corsslinked tripeptide (A2pm->A2pm) (middle of chain) [extracellular]
